Pathway figure: Alzheimer’s Disease: Fatty Acids We Eat may be Linked to a Specific Protection via Low-dose Aspirin
Paper: Alzheimer’s Disease: Fatty Acids We Eat may be Linked to a Specific Protection via Low-dose Aspirin. Massimo F. L. Pomponi, et al. Aging Dis. 2010 Aug;1(1):37-59. PMC3295019, F2
Candidate Homo sapiens genes, from OCR of the figure and alias matching: BACE1, TNF, APP, ASS1

Caption: Cleavage of amyloid β protein precursor (APP) by β-secretase (β-site of APP cleaving enzyme, BACE 1) generates a large β-secreted derivative, sAPPβ, and an Aβ-bearing membrane-associated C-terminal derivative, CTFβ, which is subsequently cleaved by the second activity, γ-secretase, to release Aβ []. Alternatively, a third activity, α-secretase, cleaves APP within Aβ to the secreted derivative sAPPα and membrane-associated C-terminal fragment (CTF)α. The predominant secreted APP derivative is sAPPα in most cell-types. The receptor sortilin-1 (SORL-1) has direct effects on β-APP trafficking, and decreased abundance of SORL-1 is coupled to activation of the amyloidogenic pathway from βAPP and the increased generation and secretion of Aβ peptides. Most of the secreted Aβ is 40 residues long (Aβ1–40) although a small percentage is 42 residues in length (Aβ1–42) []. Aβ1–42 is more prominent in amyloid plaques as this isoform is resistant to protease degradation []. Aβ generation induces an inflammatory response, which involves the activation of microglia and the release of pro-inflammatory cytokines as pointed out by the tumor necrosis factor (TNF-α) production []. TNF-α has been implicated as a mediator of the synaptic dysfunction that is hypothesized to play a central role in the pathogenesis of AD [,]
